SynGO synapse annotation of Cacng2
Organism: Mus musculus
Type: Gene Ontology causal activity model
Rationale: Stargazin (TARP γ-2) facilitates the surface delivery and synaptic targeting of AMPARs through direct protein-protein interactions with the receptor and PSD-95 and SAP-97. The C-terminal PDZ domain of stargazin is required for the synaptic targeting but not surface delivery of AMPARs in cerebellar cells and hippocampal pyramidal cells. Fig 1: "Functional AMPARs are absent at stg/stg granule cell synapses in culture." Spontaneous AMPAR EPSCs are are essentially absent in stg/stg granule cells with EPSC amplitudes close to the threshold value (4pA, Fig. 1C) used to detect events and occurred at a frequency of 0.1Hz (compared to 1.7Hz in stg/+ cells). Immunostaining of cultured cerebellar cells from stg/stg mice had few synaptic GluR4 puncta (Fig 1G), which was also observed at mossy fibre synapses in the intact cerebellar glomeruli from these animals as well as a 10-fold decrease in synaptic GluA2/3 puncta (Fig. 2). Fig. 4: "Stargazin interacts with AMPARs and PDZ proteins" Stargazin interacts with GluA1, GluA2 and GluA4 in COS cells as well as PSD-95 and SAP-97. Deletion of the C-terminal, type I PDZ binding site (stargazinΔC) disrupted PSD-95 but not GluA4 binding (Fig. 4F). Co-expression of stargazin with PSD-95 and GluA4 redistributes the proteins to "patch-like cluters" (Fig. 4H). Fig. 5: "Surface AMPARs are absent in stg/stg granule cells." Fig. 6: "Stargazin rescues AMPAR responses in stg/stg granule cells" While stargazinΔC could rescue glutamate-evoked responses in stg/stg neurons, it failed to recover spontaneous AMPAR responses (Fig. 6A-D). Expression of stargazinΔC in wt neurons significantly reduced the amplitude and frequency of spontaneous synaptic AMPAR events. FIg. 7 "stargazinΔC downregulates hippocampal excitatory synapses" In cultured hippocampal neurons, stargazin-GFP puncta colocalized with endogenous GluA1 but not GAD 65. Expression of stargazinΔC-GFP, which showed a diffuse distribution in these neurons, significantly reduced the amplitude and frequency of AMPAR mEPSCs compared to untransfected cells. stargazinΔC-GFP had no effect on glutamate-induced currents.. Experimental description: Hippocampal primary cultures were prepared from newborn Sprague-Dawley rats as described (29)... Stargazer breeding pairs were from Jackson Laboratory. Stargazer cerebellar granule cell cultures were prepared from 5-7 day old mouse pups as described (14). Stargazin cDNA (generously provided by V. Letts) was PCR amplified and subcloned into eukaryotic expression vectors pcDNA3 (Stratagene) and GW1-CMV (British Biotechnology). The HA epitope was inserted into Stargazin at the unique XhoI site (between residues 105 and 106). EGFP was inserted into Stargazin at the BglII site (between residues 269-270). GluR4 was tagged with GFP by inserting GFP between amino acids 3 and 4 of the mature protein

Annotated activities:
1. activity of Cacng2 [PMID 11140673]
   part of: regulation of postsynaptic membrane neurotransmitter receptor levels (occurs in glutamatergic synapse (part of cerebellum)) [PMID 11140673]

2. activity of Cacng2 [PMID 11140673]
   part of: regulation of postsynaptic membrane neurotransmitter receptor levels (occurs in glutamatergic synapse (part of hippocampal formation)) [PMID 11140673]

3. activity of Cacng2 [PMID 11140673]
   part of: regulation of postsynaptic membrane neurotransmitter receptor levels (occurs in hippocampal mossy fiber to CA3 synapse) [PMID 11140673]

Gene products: Cacng2